MNXR164409: phylloquinone omega-hydroxylase

Reaction: menaquinone-4 + 3 a reduced flavin + 3 O2 = 3 an oxidized flavin + omega-carboxymenaquinone-4 + 4 H2O
Not balanced or not checked.
Compounds:
- menaquinone-4 (MNXM1371049; chebi:78277), C31H40O2, charge 0, SMILES CC(C)=CCC/C(C)=C/CC/C(C)=C/CC/C(C)=C/CC1=C(C)C(=O)C2=C(C=CC=C2)C1=O
- a reduced flavin (MNXM728238; chebi:62787), C12H11N4O2*, charge 0, SMILES [*]N1C2=CC(C)=C(C)C=C2NC2=C1NC(=O)NC2=O
- O2 (MNXM735438; chebi:15379), O2, charge 0, SMILES O=O
- an oxidized flavin (MNXM729100; chebi:60531), C12H8N4O2*, charge -1, SMILES [*]N1C2=CC(C)=C(C)C=C2N=C2C(=O)[N-]C(=O)N=C21
- omega-carboxymenaquinone-4 (MNXM819050; metacycM:CPD-21313), C31H37O4, charge -1, SMILES CC1=C(C/C=C(\C)CC/C=C(\C)CC/C=C(\C)CC/C=C(\C)C(=O)[O-])C(=O)C2=C(C=CC=C2)C1=O
- H2O (WATER; mnx:WATER), H2O, charge 0, SMILES [H]O[H]
EC numbers: 1.14.14.78 (phylloquinone omega-hydroxylase)

The same reaction in each source database:
- MetaCyc RXN-19676: menaquinone-4 + 3 a reduced [NADPH-hemoprotein reductase] + 3 dioxygen => omega-carboxymenaquinone-4 + 3 an oxidized [NADPH-hemoprotein reductase] + 4 H2O + H+
